# The Putative Essential Component of the MusEFGKI ABC Transporter, MusI (MusI) Family (TC 9.B.28)

Transporter Classification Database family. Class 9: Incompletely Characterized Transport Systems; subclass 9.B: Putative transport proteins. Superfamily: Putative MusI Hydrolase (MusI) Superfamily.

A maltose transporter, MusEFGKI of Corynebacterium glutamicum is believed to include an extra subunit designated MusI. All five genes (musEFGKI) have been reported to be essential for uptake activity (Henrich et al. 2013). The musI gene product is of 215 aas with 5 TMSs and comprises the founding member of a distinct family of uncharacterized protein in this TC family (MusI; 9.B.28). However members of the family can have 4 - 7 TMSs. Family members are found in bacteria, archaea and eukaryotes and show sequence and topological similarity to members of the rhomboid (TC# 9.B.104) and CAAX2 (9.B.2) protease families. Some members of the MusI family have therefore been transferred to the Rhomboid Protease Family (9.B.104). Proteins of TC family 9.B.28 (particularly 9.B.325.2.6 and 7) show sequence similarity with one of the members of TC family 9.B.325 (9.B.325.1.2) which unlike other members of the 9.B.325 family have either 5 TMS alone, or 10 TMSs with a 5 TMS repeat unit.